anthocyanin biosynthesis (pelargonidin 3-O-glucoside)

Organisms with evidence: Arabidopsis thaliana
Source: MetaCyc

Steps:
1. (2R,3S,4S)-leucopelargonidin + 2-oxoglutarate + oxygen => (4S)-2,3-dehydroleucopelargonidin + succinate + CO2 + H2O + 2 H+ (EC 1.14.20.4; LEUCPEL-RXN)
   enzyme: (2R,3S,4S)-leucopelargonidin dioxygenase [Arabidopsis thaliana], encoded by LDOX (At4g22880); cofactors: Fe2+
2. (4S)-2,3-dehydroleucopelargonidin + H+ => pelargonidin + H2O (RXN-18352; spontaneous)
3. UDP-α-D-glucose + pelargonidin => UDP + pelargonidin-3-O-β-D-glucoside (EC 2.4.1.115; PELUDP-RXN)
   enzyme: pelargonidin 3-O-glucosyltransferase [Arabidopsis thaliana], encoded by UGT78D2 (At5g17050)
   enzyme: UDP-flavonol 3-O-glucosyltransferase, gene not recorded

Genes (2): LDOX, UGT78D2

Identifier: PWY-7267
Pathway class: Anthocyanin Biosynthesis
Linked pathways: pelargonidin-3-O-β-D-glucoside -> salvianin biosynthesis; pelargonidin -> proanthocyanidins biosynthesis from flavanols; (2R,3S,4S)-leucopelargonidin -> proanthocyanidins biosynthesis from flavanols -> leucopelargonidin and leucocyanidin biosynthesis
Expected taxonomic range: Spermatophyta
